NLRC5 in cancer
New insights into the structure domain and function of NLR family CARD domain containing 5. Haiqing Zhu, et al. Cell Commun Signal. 2025;23(NA). PMC11755879, F3

Regulation of NLRC5 in cancer. a Regulation of signalling pathways involving NLRC5 as tumour-promoting factor. NLRC5 mediates proliferation, invasion, and migration of Glioma, ccRCC, and HCC cells by activating key target genes of Wnt/β-catenin signalling pathway: c-Myc, cyclin D1, and MM7. NLRC5 also promotes progression of HCC and EC through AKT/VEGF-A signalling pathway. b Regulation of NLRC5 gene expression as tumour promoter. LncRNA SCAMP1 regulates transcription of NLRC5 by repressing miR499-5p. miR499-5p represses NLRC5 by reducing expression of LMX1A to repress NLRC5. MiR-4319 binds to 3′-UTR and downregulates NLRC5 expression. MiR-125b-5p downregulates NLRC5 expression by destabilising its mRNA and inhibiting translation. MiR-125b-5p is regulated by lncRNA XIST. c Regulation of NLRC5 gene expression as tumour suppressor. DNA hypermethylation of NLRC5 promoter, somatic mutations, or chromosome copy number loss result in impaired NLRC5 expression and function, downregulation of MHC I expression, impaired antigen presentation, inability of CD8 + T cells to perform their normal immunosurveillance role, and escape of cancer cells. d Promotion and suppression of NLRC5 in tumour models. NLRC5 acts as tumour suppressor. NLRC5 expression is essential for antitumour response mediated by CD8 + T cells through MHC-class I pathway. Normal NLRC5 expression enables effective immune surveillance to detect and eliminate cancer cells. NLRC5 act as tumour-promoting factor that enhances tumour cell migration and invasion through signalling pathways depicted in Fig. 3a

Automatic matches of the figure's words to Homo sapiens gene names (unchecked): CTNNB1, NDUFA13, VEGFA, NLRC5, SCAMP1, XIST, MIR4319, LMX1A
